A human disease entry

Genes:
* COL2A1 (collagen type II alpha 1 chain)

Pathways:
* Focal adhesion (hsa04510)
* ECM-receptor interaction (hsa04512)
* PI3K-Akt signaling pathway (hsa04151)

Networks:
* Integrin signaling (nt06548)

The disease described above: Spondyloepiphyseal dysplasia congenita
KEGG disease H00519
Category: Congenital malformation

Spondyloepiphyseal dysplasia congenita (SEDC) is an autosomal dominant chondrodysplasia characterized by disproportionate short stature (short trunk), abnormal epiphyses, and flattened vertebral bodies. Individuals with SED, Stanescu type (SEDS) are not short, although spondylar and epiphyseal abnormalities are radiologically quite conspicuous. Mutations in COL2A1 that encodes the alpha-1 chain of type II collagen, cause these diseases.

Parent group:
* Type II collagenopathies
* Spondyloepiphyseal dysplasia

Subgroups:
* Spondyloepiphyseal dysplasia, Stanescu type

Classification:
* Human diseases in ICD-11 classification > 20 Developmental anomalies > Multiple developmental anomalies or syndromes > LD24  Syndromes with skeletal anomalies as a major feature
* Pathway-based classification of diseases > Cellular process > nt06548  Integrin signaling

Cross-references:
* ICD-11: LD24.3
* MeSH: C535788
* OMIM: 183900 616583

References:
* Anderson IJ et al. Spondyloepiphyseal dysplasia congenita: genetic linkage to type II collagen (COL2AI). Am J Hum Genet 46:896-901 (1990) PMID:1971141
* Hammarsjo A et al. Pathogenenic variant in the COL2A1 gene is associated with Spondyloepiphyseal dysplasia type Stanescu. Am J Med Genet A 170A:266-9 (2016) doi:10.1002/ajmg.a.37387
